# UGT1A9 substrate
KEGG drug group DG03188

[Class]
  Metabolizing enzyme substrate
  DG02924  UGT substrate

[Members]
  D11066  Ertugliflozin and sitagliptin  <US>
  Dapagliflozin
  D08897  Dapagliflozin (JAN/USAN/INN)  <JP/US>
  D09763  Dapagliflozin propanediol (USAN); Dapagliflozin propylene glycolate hydrate (JP19)  <JP/US>
  D09592  Canagliflozin (USAN/INN); Canagliflozin hydrate (JAN)  <JP/US>
  D10459  Empagliflozin (JAN/USAN/INN)  <JP/US>
  Ertugliflozin
  D10313  Ertugliflozin (USAN/INN)
  D11043  Ertugliflozin pidolate  <US>
  D10669  Sotagliflozin (USAN/INN)  <US>
  D10865  Bexagliflozin (USAN)  <US>
  D10593  Roxadustat (JAN/USAN/INN)  <JP>
  D11051  Vericiguat (JAN/USAN/INN)  <JP/US>
  Acoramidis
  D11972  Acoramidis (USAN)
  D11973  Acoramidis hydrochloride (JAN/USAN)  <JP/US>
  Isotretinoin
  D00348  Isotretinoin (JAN/USP)  <JP/US>
  D04636  Isotretinoin anisatil (USAN)
  Cabotegravir
  D10548  Cabotegravir (JAN/USAN/INN)  <JP/US>
  D10549  Cabotegravir sodium (JAN/USAN)  <JP/US>
  Regorafenib
  D10138  Regorafenib (USAN/INN)
  D10137  Regorafenib hydrate (JAN)  <JP/US>
  D11817  Deucravacitinib (JAN/USAN)  <JP/US>
  D10915  Cannabidiol (JAN/USAN/INN)  <US>
  Viloxazine
  D08673  Viloxazine (INN)
  D02572  Viloxazine hydrochloride (USAN)  <US>
  Olodaterol
  D10145  Olodaterol (USAN/INN)
  D10020  Olodaterol hydrochloride (JAN/USAN)  <US>
  Imlunestrant
  D12216  Imlunestrant (USAN)
  D12217  Imlunestrant tosylate (USAN); Imlunestrant tosilate (JAN)  <JP/US>
  D10897  Teneligliptin and canagliflozin  <JP>
  D11966  Cabotegravir and rilpivirine  <US>
